Source: MetaCyc pathway diagram

Processes:
1. D-arabinofuranose + NAD(P)+ => D-arabinono-1,4-lactone + NAD(P)H + H+
   catalysed by: YBR149W (D-arabinose dehydrogenase, light chain, D-arabinose dehydrogenase, heavy chain) (inhibited by hydrogen peroxide, N-ethylmaleimide, 5,5'-dithio-bis-2-nitrobenzoate)
2. D-arabinofuranose + NAD+ => NADH + D-arabinono-1,4-lactone + H+
   catalysed by: YMR041C
3. O2 + D-arabinono-1,4-lactone => hydrogen peroxide + dehydro-D-arabinono-1,4-lactone
   catalysed by: YML086C

Pathway name: dehydro-D-arabinono-1,4-lactone biosynthesis

Identifier: PWY3O-6
